Pathway: protein lipoylation via endogenous pathway
Organism: Francisella tularensis subsp. novicida (strain ATCC 15482 / CCUG 33449 / U112)

Class: Protein modification

Sub-pathway: protein N(6)-(lipoyl)lysine from octanoyl-[acyl-carrier-protein]
Step 1 of 2: Octanoyltransferase, gene lipB (FTN_0909), UniProt A0Q6D2, EC 2.3.1.181
  octanoyl-[ACP] + L-lysyl-[protein] = N(6)-octanoyl-L-lysyl-[protein] + holo-[ACP] + H(+) [RHEA:17665]
  Location: Cytoplasm
  Function: Catalyzes the transfer of endogenously produced octanoic acid from octanoyl-acyl-carrier-protein onto the lipoyl domains of lipoate-dependent enzymes. Lipoyl-ACP can also act as a substrate although octanoyl-ACP is likely to be the physiological substrate.
  Evidence for the pathway: by sequence model
Step 2 of 2: Lipoyl synthase, gene lipA (FTN_1030), UniProt A0Q6Q2, EC 2.8.1.8
  [[Fe-S] cluster scaffold protein carrying a second [4Fe-4S](2+) cluster] + N(6)-octanoyl-L-lysyl-[protein] + 2 oxidized [2Fe-2S]-[ferredoxin] + 2 S-adenosyl-L-methionine + 4 H(+) = [[Fe-S] cluster scaffold protein] + N(6)-[(R)-dihydrolipoyl]-L-lysyl-[protein] + 4 Fe(3+) + 2 hydrogen sulfide + 2 5'-deoxyadenosine + 2 L-methionine + 2 reduced [2Fe-2S]-[ferredoxin] [RHEA:16585]
  Cofactors: [4Fe-4S] cluster
  Location: Cytoplasm
  Function: Catalyzes the radical-mediated insertion of two sulfur atoms into the C-6 and C-8 positions of the octanoyl moiety bound to the lipoyl domains of lipoate-dependent enzymes, thereby converting the octanoylated domains into lipoylated derivatives.
  Evidence for the pathway: by sequence model
